L-methionine biosynthesis via salvage pathway in Prochlorococcus marinus (strain MIT 9303)

Class: Amino-acid biosynthesis

Sub-pathway: L-methionine from S-methyl-5-thio-alpha-D-ribose 1-phosphate
Step 3 of 6: Enolase-phosphatase E1, gene mtnC (P9303_21781), UniProt A2CBQ3, EC 3.1.3.77
  5-methylsulfanyl-2,3-dioxopentyl phosphate + H2O = 1,2-dihydroxy-5-(methylsulfanyl)pent-1-en-3-one + phosphate [RHEA:21700]
  Cofactors: Mg(2+)
  Function: Bifunctional enzyme that catalyzes the enolization of 2,3-diketo-5-methylthiopentyl-1-phosphate (DK-MTP-1-P) into the intermediate 2-hydroxy-3-keto-5-methylthiopentenyl-1-phosphate (HK-MTPenyl-1-P), which is then dephosphorylated to form the acireductone 1,2-dihydroxy-3-keto-5-methylthiopentene (DHK-MTPene).
  Evidence for the pathway: by sequence model
Step 4 of 6: Enolase-phosphatase E1, gene mtnC (P9303_21781), UniProt A2CBQ3, EC 3.1.3.77
  5-methylsulfanyl-2,3-dioxopentyl phosphate + H2O = 1,2-dihydroxy-5-(methylsulfanyl)pent-1-en-3-one + phosphate [RHEA:21700]
  Cofactors: Mg(2+)
  Function: Bifunctional enzyme that catalyzes the enolization of 2,3-diketo-5-methylthiopentyl-1-phosphate (DK-MTP-1-P) into the intermediate 2-hydroxy-3-keto-5-methylthiopentenyl-1-phosphate (HK-MTPenyl-1-P), which is then dephosphorylated to form the acireductone 1,2-dihydroxy-3-keto-5-methylthiopentene (DHK-MTPene).
  Evidence for the pathway: by sequence model
Step 5 of 6: Acireductone dioxygenase, gene mtnD (P9303_21601), UniProt A2CBN5, EC 1.13.11.54, 1.13.11.53
  1,2-dihydroxy-5-(methylsulfanyl)pent-1-en-3-one + O2 = 3-(methylsulfanyl)propanoate + CO + formate + 2 H(+) [RHEA:14161]
  1,2-dihydroxy-5-(methylsulfanyl)pent-1-en-3-one + O2 = 4-methylsulfanyl-2-oxobutanoate + formate + 2 H(+) [RHEA:24504]
  Cofactors: Fe(2+), Ni(2+)
  Function: Catalyzes 2 different reactions between oxygen and the acireductone 1,2-dihydroxy-3-keto-5-methylthiopentene (DHK-MTPene) depending upon the metal bound in the active site. Fe-containing acireductone dioxygenase (Fe-ARD) produces formate and 2-keto-4-methylthiobutyrate (KMTB), the alpha-ketoacid precursor of methionine in the methionine recycle pathway. Ni-containing acireductone dioxygenase (Ni-ARD) produces methylthiopropionate, carbon monoxide and formate, and does not lie on the methionine recycle pathway.
  Evidence for the pathway: by sequence model
